hsa-miR-1-3p
Mus musculus, miRTarBase

Content: experimentally tested microRNA to target interactions; genes are those of the organism named

Repressed targets with strong evidence (1):
- Th (tyrosine hydroxylase): Luciferase reporter assay; PMID 25512392

Weak evidence from HITS-CLIP聽, PMID 24038734 (1):
Pxdn
